RHEA:80931: strychnine 10-hydroxylase

Enzyme classification: EC 1.14.14.189, strychnine 10-hydroxylase
Equation: strychnine + reduced [NADPH--hemoprotein reductase] + O2 = 10-hydroxystrychnine + oxidized [NADPH--hemoprotein reductase] + H2O + H(+)
Participants:
- strychnine [strychnine(1+)]: CHEBI:90700; formula C21H23N2O2, charge 1; SMILES O=C1C[C@@H]2OCC=C3C[NH+]4CC[C@]56c7ccccc7N1[C@H]5[C@H]2[C@H]3C[C@H]46
- reduced [NADPH--hemoprotein reductase]: GENERIC:11964; reactive part FMNH2 (CHEBI:57618)
- O2 [dioxygen]: CHEBI:15379; formula O2, charge 0; SMILES O=O
- 10-hydroxystrychnine [10-hydroxystrychnine(1+)]: CHEBI:231754; formula C21H23N2O3, charge 1; SMILES O=C1C[C@@H]2OCC=C3C[NH+]4CC[C@]56c7cc(O)ccc7N1[C@H]5[C@H]2[C@H]3C[C@H]46
- oxidized [NADPH--hemoprotein reductase]: GENERIC:11965; reactive part FMN (CHEBI:58210)
- H2O [water]: CHEBI:15377; formula H2O, charge 0; SMILES O
- H(+) [hydron]: CHEBI:15378; formula H, charge 1; SMILES [H+]
Reaction SMILES (left to right): [H][C@@]12N3C(=O)C[C@]4([H])OCC=C5C[NH+]6CC[C@@]1(C1=CC=CC=C13)[C@]6([H])C[C@]5([H])[C@]24[H].CC1=C(C)C=C2C(=C1)NC1=C(NC(=O)NC1=O)N2C[C@H](O)[C@H](O)[C@H](O)COP(=O)([O-])[O-].O=O>>[H][C@@]12N3C(=O)C[C@]4([H])OCC=C5C[NH+]6CC[C@@]1(C1=CC(O)=CC=C13)[C@]6([H])C[C@]5([H])[C@]24[H].CC1=C(C)C=C2C(=C1)/N=C1/C(=O)[N-]C(=O)N=C1N2C[C@H](O)[C@H](O)[C@H](O)COP(=O)([O-])[O-].[H]O[H].[H+]
Status: approved, chemically balanced.
Cross-references: MetaCyc RXN-24560; KEGG R13338

Enzymes curated in Swiss-Prot (1 proteins, 1 organisms):
- Strychnos nux-vomica (Poison nut) (Strychnine tree): 10H, Strychnine-10-hydroxylase (P0DO85; physiological direction left-to-right; experimental; PMID:35794473)

Literature: PMID:35794473
